# Targets of YRR1

Organism: Saccharomyces cerevisiae S288C
Source: Saccharomyces Genome Database

Activated targets (16):
- FLR1 (YBR008C), Flr1p: electrophoretic mobility shift assay; microarray RNA expression level; Northern assay; quantitative polymerase chain reaction
- APD1 (YBR151W), Apd1p: electrophoretic mobility shift assay; microarray RNA expression level; Northern assay
- SNQ2 (YDR011W), ATP-binding cassette transporter SNQ2: Northern assay, cellular response to oxidative stress; electrophoretic mobility shift assay; microarray RNA expression level; Northern assay; quantitative polymerase chain reaction
- YGR035C, uncharacterized protein: microarray RNA expression level; Northern assay
- SNG1 (YGR197C), Sng1p: electrophoretic mobility shift assay; microarray RNA expression level; Northern assay
- AZR1 (YGR224W), azole transporter: electrophoretic mobility shift assay; microarray RNA expression level; Northern assay; quantitative polymerase chain reaction
- YOR1 (YGR281W), ATP-binding cassette transporter YOR1: chromatin immunoprecipitation-PCR; electrophoretic mobility shift assay; LacZ transcript localization; microarray RNA expression level; Northern assay; quantitative polymerase chain reaction
- SFK1 (YKL051W), Sfk1p: microarray RNA expression level; Northern assay
- YLL056C, uncharacterized protein: electrophoretic mobility shift assay; microarray RNA expression level; Northern assay
- YLR046C, uncharacterized protein: microarray RNA expression level; Northern assay
- YLR179C, uncharacterized protein: microarray RNA expression level; Northern assay
- CIS1 (YLR346C), Cis1p: electrophoretic mobility shift assay; microarray RNA expression level; Northern assay
- PLB1 (YMR008C), lysophospholipase: microarray RNA expression level; Northern assay
- LAF1 (YMR102C), Laf1p: microarray RNA expression level; Northern assay
- YRR1 (YOR162C), Yrr1p: chromatin immunoprecipitation-PCR; LacZ transcript localization
- YPL088W, aldo-keto reductase superfamily protein: electrophoretic mobility shift assay; microarray RNA expression level; Northern assay

Regulator gene: YOR162C, Yrr1p
